# Wnt6
Organism: Mus musculus
Protein name: Protein Wnt-6

Receptors in cell-cell communication lists:
1. Fzd1+Lrp5: listed by CellChatDB v2, LIANA mouse consensus; WNT signalling; secreted signaling; KEGG: mmu04310; PMID 23209147
2. Fzd1+Lrp6: listed by CellChatDB v2, LIANA mouse consensus; WNT signalling; secreted signaling; KEGG: mmu04310; PMID 23209147
3. Fzd10+Lrp5: listed by CellChatDB v2, LIANA mouse consensus; WNT signalling; secreted signaling; KEGG: mmu04310; PMID 23209147
4. Fzd10+Lrp6: listed by CellChatDB v2, LIANA mouse consensus; WNT signalling; secreted signaling; KEGG: mmu04310; PMID 23209147
5. Fzd2+Lrp5: listed by CellChatDB v2, LIANA mouse consensus; WNT signalling; secreted signaling; KEGG: mmu04310; PMID 23209147
6. Fzd2+Lrp6: listed by CellChatDB v2, LIANA mouse consensus; WNT signalling; secreted signaling; KEGG: mmu04310; PMID 23209147
7. Fzd3+Lrp5: listed by CellChatDB v2, LIANA mouse consensus; WNT signalling; secreted signaling; KEGG: mmu04310; PMID 23209147
8. Fzd3+Lrp6: listed by CellChatDB v2, LIANA mouse consensus; WNT signalling; secreted signaling; KEGG: mmu04310; PMID 23209147
9. Fzd4+Lrp5: listed by CellChatDB v2, LIANA mouse consensus; WNT signalling; secreted signaling; KEGG: mmu04310; PMID 23209147
10. Fzd4+Lrp6: listed by CellChatDB v2, LIANA mouse consensus; WNT signalling; secreted signaling; KEGG: mmu04310; PMID 23209147
11. Fzd5+Lrp5: listed by CellChatDB v2, LIANA mouse consensus; WNT signalling; secreted signaling; KEGG: mmu04310; PMID 23209147
12. Fzd5+Lrp6: listed by CellChatDB v2, LIANA mouse consensus; WNT signalling; secreted signaling; KEGG: mmu04310; PMID 23209147
13. Fzd6+Lrp5: listed by CellChatDB v2, LIANA mouse consensus; WNT signalling; secreted signaling; KEGG: mmu04310; PMID 23209147
14. Fzd6+Lrp6: listed by CellChatDB v2, LIANA mouse consensus; WNT signalling; secreted signaling; KEGG: mmu04310; PMID 23209147
15. Fzd7+Lrp5: listed by CellChatDB v2, LIANA mouse consensus; WNT signalling; secreted signaling; KEGG: mmu04310; PMID 23209147
16. Fzd7+Lrp6: listed by CellChatDB v2, LIANA mouse consensus; WNT signalling; secreted signaling; KEGG: mmu04310; PMID 23209147
17. Fzd8+Lrp5: listed by CellChatDB v2, LIANA mouse consensus; WNT signalling; secreted signaling; KEGG: mmu04310; PMID 23209147
18. Fzd8+Lrp6: listed by CellChatDB v2, LIANA mouse consensus; WNT signalling; secreted signaling; KEGG: mmu04310; PMID 23209147
19. Fzd9+Lrp5: listed by CellChatDB v2, LIANA mouse consensus; WNT signalling; secreted signaling; KEGG: mmu04310; PMID 23209147
20. Fzd9+Lrp6: listed by CellChatDB v2, LIANA mouse consensus; WNT signalling; secreted signaling; KEGG: mmu04310; PMID 23209147
21. Fzd1 (Frizzled-1): listed by OmniPath ligrecextra; stimulation; PMID 8717036, 12857724
22. Fzd4 (Frizzled-4): listed by ConnectomeDB2025; inferred from the human pair; PMID 31618077
23. Fzd7 (Frizzled-7): listed by ConnectomeDB2025; inferred from the human pair; PMID 27122540
24. Lrp6 (Low-density lipoprotein receptor-related protein 6): listed by ConnectomeDB2025; inferred from the human pair; PMID 20713706, 33545636